Pathway figure: Gene networks for N-sensing, signaling and response in Arabidopsis thaliana
Paper: Gene networks for N-sensing, signaling and response in Arabidopsis thaliana. Elena A Vidal, et al. Wiley Interdiscip Rev Syst Biol Med. ;2(6):683-693. PMC2951390, Figure 1

Caption: Green circles represent transcription factors, blue circles represent enzymes and yellow triangles represent miRNAs. Black lines represent relationships inferred by genetic approaches, red lines represent relationships inferred by systems biology approaches and blue lines represent relationships inferred by both genetic and systems biology approaches. (A) High nitrate situation: nitrate is transported and probably sensed by the NRT1.1 transporter. Inside the cell, nitrate can regulate nitrate primary response genes such as NIA, NiR and NRT2.1 and primary root growth by a pathway involving calcium accumulation, the CBL proteins and the CIPK8 protein kinase [] or the NLP7 transcription factor [] (a,b). Nitrate can also interact with the cytokinin, ABA and/or auxin signaling pathways to regulate developmental programs and protein synthesis [-] (c), repress seed dormancy [] (d) and repress lateral root growth [-] (e). Localized high nitrate supply is also known to induce the MADS-box transcription factor ANR1 to promote lateral root elongation [, ] (f). N metabolites produced by nitrate reduction and assimilation also have signaling roles repressing lateral root growth by a pathway involving ANR1 [] (g), determining the ratio between initiating and elongating lateral roots by regulation of the miR167/ARF8 module in the pericycle [] (h), regulating Gln biosynthesis by regulation of the ASN1, GDH1 and GLN1.3 genes by the master clock gene CCA1 [] (i) and repressing primary root growth [-] (j). Nitrate is also able to alleviate primary root growth inhibition by glutamate (k). (B) Low nitrate situation: nitrate can be transported and probably sensed by the high-affinity NRT2.1 transporter. Limiting nitrate conditions can regulate drought tolerance by repressing miR169 and inducing the A5 subunit of the NF-Y transcription factor [] (l), regulate the expression of genes related to N stress adaptation by pathways involving NLP7 and NLA [-, ] (m,n) and induce lateral root initiation when plants are transferred from high to low nitrate conditions [] (o). See the text for more details.
